Pathway figure: MAPK and MST2/Hippo signaling, energy and glucose metabolism
Paper: Spatial regulation of ARAF controls the MST2-Hippo pathway. Jens Rauch, et al. Small GTPases. 2019 Jul;10(4):243-248. PMC6548290, F1
Possible Homo sapiens genes, matched automatically to the figure's text: ENO1, ARAF, KSR2

Caption: (A) Selected signaling crosstalk of MAPK and MST2/Hippo signaling, energy and glucose metabolism. (B) Spatial regulation of ARAF during epithelial differentiation by the scaffold Kinase Suppressor of Ras 2 (KSR2) regulates MST2-mediated apoptosis.
